Drug: Camostat mesilate (JP18)
KEGG drug D01766
Also called: Camostat mesylate; Camostat monomethanesulfonate; Foipan (TN)

[Properties]
Formula: C20H22N4O5. CH4SO3
Exact mass: 494.1471
Mol weight: 494.52

[Efficacy]
Anti-inflammatory, Serine protease inhibitor

[Targets]
serine proteases

[Class]
Blood modifier agent
DG02016  Hemostatics
DG02012  Antifibrinolytic
DG01990  Serine protease inhibitor

[Classification]
Anatomical Therapeutic Chemical (ATC) classification > B BLOOD AND BLOOD FORMING ORGANS > B02 ANTIHEMORRHAGICS > B02A ANTIFIBRINOLYTICS > B02AB Proteinase inhibitors > B02AB04 Camostat
Therapeutic category of drugs in Japan > 3  Agents affecting metabolism > 39  Other agents affecting metabolism > 399  Miscellaneous > 3999  Others
Drug groups > Blood modifier agent > DG02016  Hemostatics > DG02012  Antifibrinolytic > DG01990  Serine protease inhibitor > DG00165  Camostat
Drugs listed in the Japanese Pharmacopoeia > Chemicals

[Comment]
Therapeutic category: 3999
ATC code: B02AB04
Chemical structure group: DG00165
Product (DG00165): D01766<JP>

[Cross-references]
CAS: 59721-29-8
PubChem: 7848829
LigandBox: D01766
NIKKAJI: J348.425D
